# YdeF - Bacillales

Organism: Bacillales
Source: RegPrecise 3
Regulator type: Transcription factor
Genomes: Bacillus subtilis subsp. subtilis str. 168 (1 genes); Paenibacillus sp. JDR-2 (1 genes)
Most common sites: ATATTGTTT-(3)-ATACAATTA

Regulated gene orthologs, most conserved first:
- ydeG (putative permease, MFS family): 1 of 2 genomes (BSU05190)
- PF01593 (amine oxidase): 1 of 2 genomes (Pjdr2_3197)

Biological process: Metabolite transport
Regulator family: GntR/MocR
